# probable transcriptional regulator (PA3458)

Organism: Pseudomonas aeruginosa PAO1
Location: Unknown
General function: regulation of transcription, DNA-templated
Specific function: sequence-specific DNA binding transcription factor activity

## Gene Ontology
Component: intracellular
Function: sequence-specific DNA binding transcription factor activity
Process: regulation of transcription, DNA-templated